Curated chemical-gene interactions, Comparative Toxicogenomics Database
Organism: Mus musculus

The compound results in decreased expression of protein:
- Cnr1 (PMID 26361728)

Interactions in context:
- the compound inhibits the reaction [3-(2-hydroxy-4-(1,1-dimethylheptyl)phenyl)-4-(3-hydroxypropyl)cyclohexanol binds to CNR1 protein] (PMID 27527584)
- [AM 251 binds to and results in decreased activity of CNR1 protein] which results in decreased susceptibility to the compound (PMID 24211273)
- CNR1 protein affects the susceptibility to the compound (PMID 24211273)
- the compound inhibits the reaction [3-(2-hydroxy-4-(1,1-dimethylheptyl)phenyl)-4-(3-hydroxypropyl)cyclohexanol binds to CNR2 protein] (PMID 27527584)

Effects on cell and tissue processes:
- the compound affects adult behavior, in Body Regions (PMID 27449567)
- Rimonabant inhibits the reaction [the compound affects adult behavior], in Body Regions (PMID 27449567)
- the compound results in increased aggressive behavior (PMID 27527584)
- AM 251 inhibits the reaction [the compound results in increased aggressive behavior] (PMID 27527584)
- the compound results in decreased auditory behavior (PMID 28597570)
- [the compound co-treated with the compound deficiency] affects behavior (PMID 30071445)
- [the compound co-treated with Rimonabant] affects behavior (PMID 30071445)
- the compound results in decreased behavioral response to pain, in Tail (PMID 28597570)
- the compound affects cellular response to toxic substance, in Prosencephalon, Neurons, Cells, Cultured (PMID 24211273)
- [AM 251 binds to and results in decreased activity of CNR1 protein] inhibits the reaction [the compound affects cellular response to toxic substance], in Prosencephalon, Neurons, Cells, Cultured (PMID 24211273)
- the compound results in decreased evoked excitatory postsynaptic potential, in CA1 Region, Hippocampal (PMID 26732435)
- [Cannabinoid Receptor Antagonists results in decreased activity of CNR1 protein] inhibits the reaction [the compound results in decreased evoked excitatory postsynaptic potential], in CA1 Region, Hippocampal (PMID 26732435)
- the compound results in decreased exploration behavior, in Body Regions (PMID 27449567)
- the compound results in decreased eye blink reflex, in Cornea (PMID 27527584)
- the compound promotes the reaction [[Ethanol affects glutamate metabolic process] which results in decreased abundance of Glutamic Acid], in Cerebellum, Extracellular Matrix (PMID 33068620)
- the compound results in increased heat dissipation, in Body Regions (PMID 27527584)
- the compound results in increased heat dissipation (PMID 28597570)
- the compound results in decreased locomotion involved in locomotory behavior (PMID 31610187)
- the compound promotes the reaction [Ethanol affects motor behavior] (PMID 33068620)
- AM 251 inhibits the reaction [the compound promotes the reaction [Ethanol affects motor behavior]] (PMID 33068620)
- the compound affects multicellular organismal homeostasis, in Body Regions (PMID 27449567)
- the compound results in decreased multicellular organismal movement, in Body Regions (PMID 27449567)
- the compound results in increased multicellular organismal response to stress, in Tail (PMID 27449567)
- the compound results in increased negative regulation of glutamate secretion, neurotransmission, in CA1 Region, Hippocampal (PMID 26732435)
- [Cannabinoid Receptor Antagonists results in decreased activity of CNR1 protein] inhibits the reaction [the compound results in increased negative regulation of glutamate secretion, neurotransmission], in CA1 Region, Hippocampal (PMID 26732435)
- the compound results in increased negative regulation of locomotion involved in locomotory behavior, in Body Regions (PMID 26361728)
- the compound results in increased negative regulation of long-term synaptic potentiation, in Hippocampus (PMID 26732435)
- [Cannabinoid Receptor Antagonists results in decreased activity of CNR1 protein] inhibits the reaction [the compound results in increased negative regulation of long-term synaptic potentiation], in Hippocampus (PMID 26732435)
- [Rimonabant results in increased negative regulation of response to drug] which results in decreased susceptibility to the compound, in Body Regions (PMID 27449567)
- the compound results in decreased neuronal signal transduction, in Cerebellum, Cells, Cultured (PMID 33068620)
- Ethanol promotes the reaction [the compound results in decreased neuronal signal transduction], in Cerebellum, Cells, Cultured (PMID 33068620)
- the compound results in increased oscillatory muscle contraction, in Muscle, Skeletal (PMID 27449567)
- the compound results in increased positive regulation of GTP binding, in Hypothalamus (PMID 26361728)
- Dronabinol inhibits the reaction [the compound results in increased positive regulation of GTP binding], in Hypothalamus (PMID 26361728)
- JWH-073 inhibits the reaction [the compound results in increased positive regulation of GTP binding], in Hypothalamus (PMID 26361728)
- the compound affects positive regulation of neuron apoptotic process, in Prosencephalon, Neurons, Cells, Cultured (PMID 24211273)
- [AM 251 binds to and results in decreased activity of CNR1 protein] inhibits the reaction [the compound affects positive regulation of neuron death], in Prosencephalon, Neurons, Cells, Cultured (PMID 24211273)
- the compound results in decreased positive regulation of response to external stimulus, in Body Regions (PMID 27449567)
- Rimonabant inhibits the reaction [the compound results in decreased positive regulation of response to external stimulus], in Body Regions (PMID 27449567)
- SR 144528 inhibits the reaction [the compound results in decreased positive regulation of response to external stimulus], in Body Regions (PMID 27449567)
- the compound results in increased positive regulation of tonic skeletal muscle contraction, in Muscle, Skeletal (PMID 27449567)
- 1-(5-bromopentyl)-3-(1-naphthoyl)indole inhibits the reaction [the compound results in decreased prepulse inhibition] (PMID 31610187)
- the compound results in decreased prepulse inhibition (PMID 31610187)
- the compound results in decreased reflex, in Ear (PMID 28597570)
- the compound results in decreased reflex, in Cornea (PMID 28597570)
- the compound results in increased reflex, in Oropharynx (PMID 27449567)
- the compound results in increased reflex, in Eyelids (PMID 27449567)
- Rimonabant inhibits the reaction [the compound results in increased reflex], in Eyelids (PMID 27449567)
- SR 144528 inhibits the reaction [the compound results in increased reflex], in Eyelids (PMID 27449567)
- the compound affects regulation of mechanosensory behavior, in Body Regions (PMID 27449567)
- the compound affects regulation of mechanosensory behavior, in Forelimb (PMID 27449567)
- Rimonabant inhibits the reaction [the compound affects regulation of mechanosensory behavior], in Body Regions (PMID 27449567)
- Rimonabant inhibits the reaction [the compound affects regulation of mechanosensory behavior], in Forelimb (PMID 27449567)
- [Mianserin affects regulation of response to drug] which affects the susceptibility to the compound, in Body Regions (PMID 27449567)
- the compound results in increased response to organic substance, in Body Regions (PMID 26361728)
- [the compound results in increased response to organic substance] inhibits the reaction [the compound results in decreased temperature homeostasis], in Body Regions (PMID 26361728)
- [Dronabinol results in increased response to organic substance] inhibits the reaction [the compound results in decreased temperature homeostasis], in Body Regions (PMID 26361728)
- the compound affects sensory perception of sound (PMID 31610187)
- the compound results in decreased sensory perception of sound (PMID 27527584)
- the compound affects sensory perception of touch, in Head (PMID 31610187)
- the compound affects sensory perception of touch, in Cornea (PMID 31610187)
- the compound affects sensory perception of touch, in Ear Auricle (PMID 31610187)
- the compound affects startle response, in Body Regions (PMID 27449567)
- Rimonabant inhibits the reaction [the compound affects startle response], in Body Regions (PMID 27449567)
- SR 144528 inhibits the reaction [the compound affects startle response], in Body Regions (PMID 27449567)
- the compound results in decreased temperature homeostasis, in Body Regions (PMID 26361728)
- the compound affects visual behavior (PMID 31610187)
- the compound results in decreased visual behavior (PMID 27527584)
- AM 251 inhibits the reaction [the compound results in decreased visual behavior] (PMID 27527584)
- the compound affects walking behavior, in Body Regions (PMID 27449567)

Compound: 1-pentyl-3-(1-naphthoyl)indole (MeSH C552597)
